BLM: innate immunity interactions
Curated in InnateDB. Organism: Homo sapiens.

- BLM physically interacts with Mx1 (physical interaction). two hybrid, PMID 11716541
- Complex of 4 interactors (physical association). anti bait coimmunoprecipitation, lymphoblastoid cell line, PMID 25135477